Type: synthetic organic

Targets:
- ASIC1 [ASIC1] (channel blocker; pIC50 7.6; human; ASIC1a @pH6.7; PMID 25974655)
- ASIC1 [ASIC1] (channel blocker; pIC50 5.2; human; ASIC1a @pH5.0; PMID 25974655)

Ligand: compound 5b [PMID: 25974655]